Prkg2 (MGI:MGI:108173)
GO-CAM causal activity model. Organism: Mus musculus.

Annotated activities:
- Prkg2 acts causally upstream of or within circadian rhythm [PMID 12725729]
- Prkg2 acts causally upstream of or within circadian regulation of gene expression [PMID 12725729]
- Prkg2 has protein binding; input Rab11a [PMID 18656450]
- Prkg2 has protein binding; input Rab11b [PMID 18656450]
Other statements:
- Prkg2 (located in plasma membrane) [PMID 18656450]